Biosynthetic pathway from tyrosine to sanguinarine
Integration of deep transcriptome and proteome analyses reveals the components of alkaloid metabolism in opium poppy cell cultures. Isabel Desgagné-Penix, et al. BMC Plant Biol. 2010;10:252-252. PMC3095332, F1

Biosynthetic pathway from tyrosine to sanguinarine. Biosynthesis of sanguinarine from tyrosine. Enzymes for which cognate cDNAs have been isolated are shown in black. Abbreviations: TYDC, tyrosine/dopa decarboxylase; NCS, norcoclaurine synthase; 6OMT, (S)-norcoclaurine 6-O-methyltransferase; CNMT, (S)-coclaurine N-methyltransferase; NMCH, (S)-N-methylcoclaurine 3'-hydroxylase; 4'OMT, (S)-3'-hdroxy-N-methylcoclaurine 4'-O-methyltransferase; BBE, berberine bridge enzyme; CheSyn, cheilanthifoline synthase; StySyn, stylopine synthase; TNMT, tetrahydroprotoberberine N-methyltransferase; MSH, methylstylopine hydroxylase; P6 H, protopine 6-hydroxylase; DBOX, dihydrobenzophenanthridine oxidase. StySyn and CheSyn cDNAs were functionally characterized in plant species other than opium poppy.
